Brivudine (INN)
KEGG drug D07249
Also called: Zostex (TN)

## Properties
Formula: C11H13BrN2O5
Exact mass: 332.0008
Mol weight: 333.14

## Efficacy
Antiviral, DNA polymerase inhibitor

## Targets
HSV1 DNA polymerase

## Pathways of the targets
Viral replication (ko03240)

## Class
Antiviral
DG01890  Nucleoside reverse transcriptase inhibitor (NRTI)
DG03346  Zidovudine type antiviral
DG02840  Anti-herpesvirus agent

## Classification
Anatomical Therapeutic Chemical (ATC) classification > J ANTIINFECTIVES FOR SYSTEMIC USE > J05 ANTIVIRALS FOR SYSTEMIC USE > J05A DIRECT ACTING ANTIVIRALS > J05AB Nucleosides and nucleotides excl. reverse transcriptase inhibitors > J05AB15 Brivudine
Drug groups > Antiviral > DG01890  Nucleoside reverse transcriptase inhibitor (NRTI) > DG03346  Zidovudine type antiviral
Drug groups > Antiviral > DG02840  Anti-herpesvirus agent
Antimicrobials > Antivirals > Genome replication inhibitor > Herpesvirus DNA polymerase inhibitor
Antimicrobials abbreviations > Antivirals > Genome replication inhibitor > Herpesvirus DNA polymerase inhibitor

## Comment
ATC code: J05AB15

## Cross-references
CAS: 69304-47-8
PubChem: 51091587
PDB-CCD: BVD[PDBj]
LigandBox: D07249
NIKKAJI: J59.517I
